# IKBKG
Organism: Homo sapiens

Complexes listed under this subunit:
- Rab11a-FIP3-DLIC-1 complex: RAB11A, DYNC1LI1, IKBKG [CORUM; PMID 20026645]
- CHUK-ERC1-IKBKB-IKBKG: IKBKB, CHUK, ERC1, IKBKG [CORUM, Compleat; PMID 15218148]
- NEMO-HIF2(alpha)-ARNT complex: ARNT, EPAS1, IKBKG [CORUM, Compleat; PMID 15653678]
- IKBKG-CHUK complex: CHUK x2, IKBKG x2 [CORUM, Compleat, PDB; PMID 11057907, 12612076; PDB:3brt]
- IKBKG-IKBKB  complex: IKBKB x2, IKBKG x2 [CORUM, Compleat, PDB, hu.MAP; PMID 12612076; PDB:3brv]
- IKBKG homodimer complex: IKBKG x2 [CORUM, PDB; PMID 12435599, 12612076; PDB:3fx0, PDB:4bwn, PDB:6xx0, PDB:8u7c, PDB:6mi3, PDB:6mi4, PDB:6yek]
- IKK-complex: IKBKB, CHUK, IKBKG [CORUM, Compleat, ComplexPortal, KEGG-MEDICUS, SIGNOR, SPIKE, hu.MAP2, hu.MAP3; PMID 10893415, 24375677, 9751060, 14755292]
- IkappaB kinase complex: IKBKB, CHUK, MAP3K13, MAP3K7, PRDX3, ERC1, PYDC1, DNAJA3, PYCARD, IKBKG [Compleat; PMID 10094049, 15218148, 16831874, 12492477, 15601829, 12656673, 18626576]